Pathway figure: Aryl Hydrocarbon Receptor Mechanisms Affecting Chronic Kidney Disease
Paper: Aryl Hydrocarbon Receptor Mechanisms Affecting Chronic Kidney Disease. Colleen S. Curran, et al. Front Pharmacol. 2022;13:782199. PMC8882872, F5

Caption: Regulation of NF-κB in CKD. (1) Common NF-κB dimer pairs include p65/RelA and p50 in the canonical pathway and RelB and p52 in the non-canonical pathway. Non-canonical cell signals may antagonize canonical cell signals in fibroblasts. (2) AHR dimerizes with RelB in the production of IL-8. AHR or PPAR-γ activation promotes ubiquitination and degradation of p65/RelA. (3) Estrogen activates estrogen receptors (ER-α/β) to produce the NF-κB inhibitor, IκBα, and promotes the recruitment of ER-β to p65 binding sites, which blocks p65 transcriptional activity. (4) Heat shock protein (HSP)-90 is a chaperone shared by ER-α/β, PPAR-γ, AHR, and canonical NF-κB. (5) Elevated levels of p65/RelA, RelB, and HSP90 are found in CKD patient serum.
